# GREM1
Organism: Homo sapiens
Identifier: O60565
Protein name: Gremlin-1

Regulation collected from pathway and interaction resources:
BMP2 (Bone morphogenetic protein 2) acts on GREM1 [Cellinker, HPRD; PMID 29317497, 15064755]
SLIT2 (Slit homolog 2 protein) acts on GREM1 [Cellinker; PMID 29317497]
Signalling regulators without a cited paper, each activates GREM1: TGFB2 [Wang]
AR (Androgen receptor) regulates transcription of GREM1 [HTRIdb; PMID 20610535]
E2F4 (Transcription factor E2F4) regulates transcription of GREM1 [HTRIdb; PMID 17531812]
TP53 (Cellular tumor antigen p53) induces transcription of GREM1 [ExTRI, NTNU.Curated; PMID 10321740]
hsa-miR-182-5p targets the mRNA of GREM1 [miRTarBase; PMID 33962391]
hsa-miR-3679-5p targets the mRNA of GREM1 [miRTarBase; PMID 32597574]
hsa-miR-4793-3p targets the mRNA of GREM1 [miRTarBase; PMID 33335583]
hsa-miR-6515-5p targets the mRNA of GREM1 [miRTarBase; PMID 32597574]
hsa-miR-6747-5p targets the mRNA of GREM1 [miRTarBase; PMID 32597574]
Binding partners, no direction known: YWHAH [HPRD, Lit-BM-17, SPIKE; PMID 16545136, 17145710]

Intercellular roles and location: extracellular, intracellular, ligand, ligand regulator, plasma membrane, receptor, secreted, transmembrane